MNXR180428: Acyl-CoA Synthetase

Reaction: diphosphate + Carbon + AMP = octadecanoate + ATP + CoA
Not balanced or not checked.
Compounds:
- diphosphate (MNXM11; chebi:33019), HO7P2, charge -3, SMILES [H]OP(=O)([O-])OP(=O)([O-])[O-]
- Carbon (MNXM16525; keggC:C06265)
- AMP (MNXM728294; chebi:456215), C10H12N5O7P, charge -2, SMILES NC1=NC=NC2=C1N=CN2[C@@H]1O[C@H](COP(=O)([O-])[O-])[C@@H](O)[C@H]1O
- octadecanoate (MNXM236; chebi:25629), C18H35O2, charge -1, SMILES CCCCCCCCCCCCCCCCCC(=O)[O-]
- ATP (MNXM3; chebi:30616), C10H12N5O13P3, charge -4, SMILES NC1=NC=NC2=C1N=CN2[C@@H]1O[C@H](COP(=O)([O-])OP(=O)([O-])OP(=O)([O-])[O-])[C@@H](O)[C@H]1O
- CoA (MNXM727276; chebi:57287), C21H32N7O16P3S, charge -4, SMILES CC(C)(COP(=O)([O-])OP(=O)([O-])OC[C@H]1O[C@@H](N2C=NC3=C2N=CN=C3N)[C@H](O)[C@@H]1OP(=O)([O-])[O-])[C@@H](O)C(=O)NCCC(=O)NCCS
EC numbers: 6.2.1.3 (long-chain-fatty-acid--CoA ligase)

The same reaction in each source database:
- ModelSEED rxn33917 (Acyl-CoA Synthetase; JM_Cre_210): ATP + CoA + ocdca = PPi + AMP + C
